Text mining of the figure suggests these Homo sapiens genes: GSTM2, GSTM3, GSTM4, GSTP1, GSTT2, GSTZ1, GSTM5, GSTM1, TRIM25, GSTA3, GSTA4, GSTA1, GSTT2B, GSTA5, GSTO2, GSTK1, LYST, AMT, GSTA2, COL4A5, GSTO1

Paper: Molecular cloning of flavonoid biosynthetic genes and biochemical characterization of anthocyanin O-methyltransferase of Nemophila menziesii Hook. and Arn. Naoko Okitsu, et al. Plant Biotechnol (Tokyo). 2018;35(1):9-16. PMC6543731, F1
Pathway figure: Molecular cloning of flavonoid biosynthetic genes and biochemical characterization of anthocyanin O-methyltransferase of Nemophila menziesii Hook. and Arn.
